QRI5 (SGD:S000004194)
GO-CAM causal activity model. Organism: Saccharomyces cerevisiae S288C.

Annotated activities:
- QRI5 acts in mRNA processing [PMID 16339141]
- QRI5 has structural constituent of ribosome [PMID 28154081]
Other statements:
- QRI5 (located in mitochondrial inner membrane) [PMID 16339141]
- QRI5 (located in mitochondrion) [PMID 14562095]
- QRI5 (part of mitochondrial small ribosomal subunit) [PMID 28154081]